tetramethylenedisulfotetramine
Homo sapiens, Comparative Toxicogenomics Database, MeSH C010349

Interactions in context:
- Bicuculline promotes the reaction [tetramethylenedisulfotetramine inhibits the reaction [gamma-Aminobutyric Acid results in increased activity of [GABRA1 protein binds to GABRB2 protein binds to GABRG2 protein alternative form]]] (PMID 29038840)
- fipronil promotes the reaction [tetramethylenedisulfotetramine inhibits the reaction [gamma-Aminobutyric Acid results in increased activity of [GABRA1 protein binds to GABRB2 protein binds to GABRG2 protein alternative form]]] (PMID 29038840)
- tetramethylenedisulfotetramine inhibits the reaction [gamma-Aminobutyric Acid results in increased activity of [GABRA1 protein binds to GABRB2 protein binds to GABRG2 protein alternative form]] (PMID 29038840)
- tetramethylenedisulfotetramine inhibits the reaction [gamma-Aminobutyric Acid results in increased activity of [GABRA1 protein binds to GABRB3 protein binds to GABRG2 protein alternative form]] (PMID 29038840)
- GABRA2 protein results in increased susceptibility to tetramethylenedisulfotetramine (PMID 29038840)
- tetramethylenedisulfotetramine inhibits the reaction [gamma-Aminobutyric Acid results in increased activity of [GABRA2 protein binds to GABRB3 protein binds to GABRG2 protein alternative form]] (PMID 29038840)
- tetramethylenedisulfotetramine inhibits the reaction [gamma-Aminobutyric Acid results in increased activity of [GABRA4 protein binds to GABRB3 protein binds to GABRD protein]] (PMID 29038840)
- GABRA6 protein results in increased susceptibility to tetramethylenedisulfotetramine (PMID 29038840)
- tetramethylenedisulfotetramine inhibits the reaction [gamma-Aminobutyric Acid results in increased activity of [GABRA6 protein binds to GABRB3 protein binds to GABRD protein]] (PMID 29038840)
- tetramethylenedisulfotetramine inhibits the reaction [gamma-Aminobutyric Acid results in increased activity of [GABRA6 protein binds to GABRB3 protein binds to GABRG2 protein alternative form]] (PMID 29038840)
- GABRB3 protein results in increased susceptibility to tetramethylenedisulfotetramine (PMID 29038840)
